Organism: Salmonella newport (strain SL254)

Sub-pathway: D-glyceraldehyde 3-phosphate and acetaldehyde from 2-deoxy-alpha-D-ribose 1-phosphate
Step 1 of 2: Phosphopentomutase, gene deoB (SNSL254_A4925), UniProt B4T4H2, EC 5.4.2.7
  2-deoxy-alpha-D-ribose 1-phosphate = 2-deoxy-D-ribose 5-phosphate [RHEA:27658]
  alpha-D-ribose 1-phosphate = D-ribose 5-phosphate [RHEA:18793]
  Cofactors: Mn(2+)
  Location: Cytoplasm
  Evidence for the pathway: by sequence model

Pathway: 2-deoxy-D-ribose 1-phosphate degradation (carbohydrate degradation) in Salmonella newport (strain SL254).
